GWAS of fibrosing disorders
Genomics of Human Fibrotic Diseases: Disordered Wound Healing Response. Rivka C. Stone, et al. Int J Mol Sci. 2020 Nov;21(22):8590. PMC7698326, Figure 1

GWAS of fibrosing disorders. Pooled network of genes from genome-wide association studies (GWAS) of fibrotic diseases in skin, liver, lung, kidney, and heart, and their associated biological processes. Figure created using Ingenuity Pathway Analysis (IPA) Summer Release (June 2020).

Text mining of the figure suggests these Homo sapiens genes: XRCC1, DPP9, RAD18, CSMD1, NEDD4, PRKAG2, IRF4, CD247, BANK1, TERT, SPIB, GCKR, TNFRSF1A, SERPINB2, UMOD, IKZF3, IL7R, IRAK1, STAT4, TERC, CAV3, SERPINE1, AKAP13, IL12RB2, LTA, IL1RN, DAB2, ATG5, NFKB1, MMP1, CCN2, ARHGAP31, CXCR5, IL17RA, TNF, DSP, TGFB1, ICOSLG, IRF5, CD80, MYO1E, STC1, IL6, MUC5B, CTLA4, TNFSF15, MYO7A, CDH23, NOD2, MC1R, IL12RB1, IL12A, COL4A3, TOLLIP
